CHO1 (SGD:S000000828)
Organism: Saccharomyces cerevisiae S288C
Type: Gene Ontology causal activity model

Annotated activities:
- CHO1 has CDP-diacylglycerol-serine O-phosphatidyltransferase activity [direct assay, mutant phenotype: PMID 6088519, PMID 6988386]
- CHO1 acts causally upstream of or within, positive effect (+) regulation of microlipophagy [mutant phenotype: PMID 41176028]
- CHO1 acts in positive regulation of macroautophagy [mutant phenotype: PMID 41176028]
- CHO1 acts in phosphatidylserine biosynthetic process [direct assay, mutant phenotype: PMID 3031455, PMID 6088519, PMID 6988386]
Other statements:
- CHO1 (located in membrane) [direct assay: PMID 6274497]
- CHO1 (located in mitochondrial outer membrane) [direct assay: PMID 3005242]